Causal activity model. Organism: Danio rerio.

1. activity of oxt [mutant phenotype: PMID 31358991]
   is causally upstream of or within, positive effect (+) swimming behavior [mutant phenotype: PMID 31358991]

Gene products: oxt

Model: nocifensive behavior enabled by oxt Drer